MNXR102868: PIPLC 20 4 20 4

Reaction: 1D-myo-inositol 1-phosphate + Dag hs 20 4 20 4 = Pail hs 20 4 20 4 + H2O
Not balanced or not checked.
Compounds:
- 1D-myo-inositol 1-phosphate (MNXM1364687; chebi:58433), C6H11O9P, charge -2, SMILES O=P([O-])([O-])O[C@@H]1[C@H](O)[C@H](O)[C@@H](O)[C@H](O)[C@H]1O
- Dag hs 20 4 20 4 (MNXM146141; biggM:dag_hs_20_4_20_4)
- Pail hs 20 4 20 4 (MNXM147543; biggM:pail_hs_20_4_20_4)
- H2O (WATER; mnx:WATER), H2O, charge 0, SMILES [H]O[H]

The same reaction in each source database:
- BiGG PIPLC_20_4_20_4 (PIPLC 20 4 20 4): H+ + 1D-myo-Inositol 1-phosphate + Dag hs 20 4 20 4[c] = H2O H2O + Pail hs 20 4 20 4[c]
